Category: Potassium inwardly rectifying channel subfamily J
Organism: Homo sapiens
Source: HGNC, mainclass

Members (16):
- KCNJ1, KCNJ10, KCNJ11, KCNJ12, KCNJ13, KCNJ14, KCNJ15, KCNJ16, KCNJ18, KCNJ2, KCNJ3, KCNJ4, KCNJ5, KCNJ6, KCNJ8, KCNJ9